Ortholog: Xanthomonas phage minor coat protein
KEGG ortholog K27027
Symbol: gp03

Functional classification
  KEGG Orthology (KO) > Not Included in Pathway or Brite > Unclassified: genetic information processing > Viral proteins
